Reaction: H2O + 2-Acyl-sn-glycero-3-phosphoethanolamine <-> Fatty acid + sn-Glycero 3-phosphoethanolamine (SABIO-RK)
Pathways: Glycerophospholipid metabolism
KEGG Reaction: R03417